Organism: Homo sapiens

Receptors in cell-cell communication lists:
EPHA7 (Ephrin type-A receptor 7): listed by LRdb, Ramilowski 2015, iTALK; literature supported; PMID 9707552
EPHB2 (Ephrin type-B receptor 2): listed by LRdb, Ramilowski 2015, iTALK; literature supported; PMID 9707552
EPHB3 (Ephrin type-B receptor 3): listed by LRdb, Ramilowski 2015, iTALK; literature supported; PMID 9707552
EPHB6 (Ephrin type-B receptor 6): listed by LRdb, Ramilowski 2015, iTALK; literature supported; PMID 9707552
F11R (Junctional adhesion molecule A): listed by LRdb, Ramilowski 2015, iTALK; literature supported; PMID 10856295
NRXN2 (Neurexin-2): listed by LRdb, Ramilowski 2015, iTALK; literature supported; PMID 9707552
NRXN3 (Neurexin-3): listed by LRdb, Ramilowski 2015, iTALK; literature supported; PMID 9707552
PVRL2: listed by LRdb, Ramilowski 2015, iTALK; literature supported; PMID 10733589
PVRL1: listed by Ramilowski 2015, iTALK; literature supported
PVRL3: listed by Ramilowski 2015, iTALK; literature supported
PVRL4: listed by Ramilowski 2015, iTALK; literature supported
NECTIN1 (Nectin-1): listed by LRdb; PMID 10225955
NECTIN3 (Nectin-3): listed by LRdb
NECTIN4 (Nectin-4): listed by LRdb

Ligand: MLLT4